Regulon: ArgR regulon
Organism: Shewanella denitrificans OS217
Source: RegPrecise 3
Regulator type: Transcription factor
Regulation mode: repressor (activator)
Size: 25 genes in 13 operons
Method: comparative genomics reconstruction; positions are relative to the first gene's start codon
Biological process: Arginine degradation; Arginine biosynthesis
Effector: Arginine
Regulator family: ArgR
Regulator locus tag: Sden_0825
Regulog: ArgR - Shewanellaceae

Regulated operons:
- astC-astA-astD. Sites: TATGGCTATTTATTCACT at -300 (score 4.4); ATTCAATTTATATGCAGA at -188 (score 4.8). Genes: astC (Sden_3193): Acetylornithine aminotransferase (EC 2.6.1.11) / N-succinyl-L,L-diaminopimelate aminotransferase (EC 2.6.1.17) / Succinylornithine transaminase (EC 2.6.1.81); astA (Sden_3192): Arginine N-succinyltransferase (EC 2.3.1.109); astD (Sden_3191): Succinylglutamic semialdehyde dehydrogenase (EC 1.2.1.71).
- argW. Site: ACTCTATTTTTATGCAGC at -98 (score 4.1). Genes: argW (Sden_1037): Predicted arginine uptake transporter, COG3314 family.
- astB. Site: CTTGCATTTTTAATCACT at -201 (score 4.7). Genes: astB (Sden_2329): Succinylarginine dihydrolase (EC 3.5.3.23).
- argC. Sites: AATAAATATGTATTCACA at -235 (score 4.3); ATTGCATAACAATTTGAT at -214 (score 3.7); ATCGAATATAAAAGCACA at -145 (score 4.3). Genes: argC (Sden_0250): N-acetyl-gamma-glutamyl-phosphate reductase (EC 1.2.1.38).
- SO3392. Sites: TTTGAAAAATTATTCAAA at -81 (score 4.7); CTTGAATGAATGTTCAAA at -58 (score 4.2); CTTGAATGCACATTCAAG at -31 (score 4). Genes: SO3392 (Sden_1230): NADH-dependent flavin oxidoreductase, Oye family.
- potF-potG-potH-potI. Sites: AATGAGTTTTTATGCAAA at -266 (score 4.9); GCTGATTAATCATGCAAA at -163 (score 4.3). Genes: potF (Sden_3031): Putrescine ABC transporter, substrate-binding protein (TC 3.A.1.11.2); potG (Sden_3030): Putrescine ABC transporter, ATP-binding protein (TC 3.A.1.11.2); potH (Sden_3029): Putrescine ABC transporter, permease protein 1 (TC 3.A.1.11.2); potI (Sden_3028): Putrescine ABC transporter, permease protein 2 (TC 3.A.1.11.2).
- pbpG. Sites: ATTGAATTTAAAAGAATT at -235 (score 4.4); AAGTCATAATAATTCACT at -121 (score 4); CGTGCATGATTATTCAAT at -37 (score 4.8). Genes: pbpG (Sden_1095): D-alanyl-D-alanine endopeptidase.
- gltB-gltD. Site: AGTGAATATTTAGTCAGT at -359 (score 5.1). Genes: gltB (Sden_2790): Glutamate synthase [NADPH] large chain (EC 1.4.1.13); gltD (Sden_2791): Glutamate synthase [NADPH] small chain (EC 1.4.1.13).
- recN. Sites: ACTCAAAATTAACTCAGC at -95 (score 3.7); ACTGTATAAAAAACCAGT at -70 (score 3.9); ACTGTTTATCAATACAGT at -48 (score 3.7). Genes: recN (Sden_1151): DNA repair protein RecN.
- argR. Site: AGTGAATTTTTATTCACT at -89 (score 5.7). Genes: argR (Sden_0825): Arginine metabolism transcriptional regulator ArgR.
- argA. Sites: TCTGTAATAAAATGCACT at -212 (score 4.3); ACTGCATTAAAATGCAAT at -144 (score 5.4); ATTGCGTTTTTATTGATG at -123 (score 4). Genes: argA (Sden_0329): N-acetylglutamate synthase (EC 2.3.1.1).
- ilvG-ilvM-ilvD-ilvA. Site: AGTGATTATTAAGTCACA at -153 (score 4.6). Genes: ilvG (Sden_3414): Acetolactate synthase large subunit (EC 2.2.1.6); ilvM (Sden_3413): Acetolactate synthase small subunit (EC 2.2.1.6); ilvD (Sden_3412): Dihydroxy-acid dehydratase (EC 4.2.1.9); ilvA (Sden_3411): Threonine dehydratase biosynthetic (EC 4.3.1.19).
- argB-argF-argG-argH. Site: AGTGCATAAAGATTCATT at -53 (score 4.9). Genes: argB (Sden_0251): Acetylglutamate kinase (EC 2.7.2.8); argF (Sden_0252): Ornithine carbamoyltransferase (EC 2.1.3.3); argG (Sden_0253): Argininosuccinate synthase (EC 6.3.4.5); argH (Sden_0254): Argininosuccinate lyase (EC 4.3.2.1).
